# C1b-C4a:N2b+*-*+O4a:C1a-C1a
KEGG reaction class RC00384 (atom-type changes at the reaction centre, the different atoms and the matched atoms)

Substrate-product pairs
  Acetaldehyde / Nitroethane

Reactions
  Nitrite + Acetaldehyde + Hydrogen peroxide <=> Nitroethane + Oxygen + H2O (R00799)
